Organism: Candida dubliniensis (strain CD36 / ATCC MYA-646 / CBS 7987 / NCPF 3949 / NRRL Y-17841) (Yeast)

Sub-pathway: 3,4-dihydroxybenzoate from 3-dehydroquinate
Step 1 of 2: Catabolic 3-dehydroquinase, gene DQD1, UniProt B9WC12, EC 4.2.1.10
  3-dehydroquinate = 3-dehydroshikimate + H2O [RHEA:21096]
  Function: Is involved in the catabolism of quinate. Allows the utilization of quinate as carbon source via the beta-ketoadipate pathway.
  Evidence for the pathway: by sequence model

Pathway: 3,4-dihydroxybenzoate biosynthesis (aromatic compound metabolism) in Candida dubliniensis (strain CD36 / ATCC MYA-646 / CBS 7987 / NCPF 3949 / NRRL Y-17841) (Yeast).
